Organism: Salmonella typhimurium (strain LT2 / SGSC1412 / ATCC 700720)

Sub-pathway: L-serine from 3-phospho-D-glycerate
Step 2 of 3: Phosphoserine aminotransferase, gene serC (STM0977), UniProt P55900, EC 2.6.1.52
  O-phospho-L-serine + 2-oxoglutarate = 3-phosphooxypyruvate + L-glutamate [RHEA:14329]
  4-(phosphooxy)-L-threonine + 2-oxoglutarate = (R)-3-hydroxy-2-oxo-4-phosphooxybutanoate + L-glutamate [RHEA:16573]
  Cofactors: pyridoxal 5'-phosphate
  Location: Cytoplasm
  Function: Catalyzes the reversible conversion of 3-phosphohydroxypyruvate to phosphoserine and of 3-hydroxy-2-oxo-4-phosphonooxybutanoate to phosphohydroxythreonine.
  Evidence for the pathway: by sequence model

Pathway: L-serine biosynthesis (amino-acid biosynthesis) in Salmonella typhimurium (strain LT2 / SGSC1412 / ATCC 700720).
